Mrm2 (MGI:MGI:1915267)
GO-CAM causal activity model. Organism: Mus musculus.

Other statements:
- Mrm2 (located in mitochondrion) [high throughput direct assay: PMID 18614015]